A compound

[Properties]
- Formula: C9H9NO4
- Exact mass: 195.0532
- Mol weight: 195.1721

Name of this compound: 1,2-Epoxy-3-(p-Nitrophenoxy)propane
KEGG compound C04274
Also called: EPNP

[Cross-references]
- CAS: 5255-75-4
- PubChem: 6937
- ChEBI: 508
- NIKKAJI: J39.054B
